Automatic matches of the figure's words to Homo sapiens gene names (unchecked): NF2, SAV1, MST1, LATS1, LATS2
Automatic matches of the figure's words to Mus musculus gene names (unchecked): Nf2, Sav1, Mst1, Cm, Lats1, Lats2

Caption: The Hippo pathway drives fibrosis across the organs.
Paper: Role of the Hippo Pathway in Fibrosis and Cancer. Cho-Long Kim, et al. Cells. 2019 May;8(5):468. PMC6562634, F2
Pathway figure: The Hippo pathway drives fibrosis across the organs
